Hesperidin
Mus musculus, Comparative Toxicogenomics Database, MeSH D006569

Hesperidin results in increased expression of mRNA:
- Bax, Casp3 (PMID 29481770)

Hesperidin results in increased activity of protein:
- Casp3, Cat (PMID 29481770)

Hesperidin results in increased expression of protein:
- Alb (PMID 29481770)

Hesperidin results in decreased expression of mRNA:
- Bcl2 (PMID 29481770)

Hesperidin results in decreased activity of protein:
- Gpt (PMID 29481770)

Interactions in context:
- [Hesperidin co-treated with Doxorubicin] results in increased expression of ALB protein (PMID 29481770)
- Doxorubicin promotes the reaction [Hesperidin results in increased expression of BAX mRNA] (PMID 29481770)
- Doxorubicin promotes the reaction [Hesperidin results in decreased expression of BCL2 mRNA] (PMID 29481770)
- Doxorubicin promotes the reaction [Hesperidin results in increased expression of CASP3 mRNA] (PMID 29481770)
- [Hesperidin co-treated with Doxorubicin] results in increased activity of CASP3 protein (PMID 29481770)
- Hesperidin inhibits the reaction [Doxorubicin results in increased activity of CAT protein] (PMID 29481770)
- Hesperidin inhibits the reaction [Lipopolysaccharides results in increased expression of CXCL1 protein] (PMID 17400256)
- Hesperidin affects the reaction [LEPR protein affects the activity of FASN protein] (PMID 16427799)
- Hesperidin affects the reaction [LEPR protein affects the activity of G6PD protein] (PMID 16427799)
- Hesperidin affects the reaction [LEPR protein affects the expression of GCK mRNA] (PMID 16427799)
- [Doxorubicin co-treated with Hesperidin] results in decreased activity of GPT protein (PMID 29481770)
- Hesperidin affects the reaction [LEPR protein affects the activity of HMGCR protein] (PMID 16427799)
- Hesperidin inhibits the reaction [Lipopolysaccharides results in increased expression of IL1B protein] (PMID 17400256)
- Hesperidin promotes the reaction [Lipopolysaccharides results in increased expression of IL4 protein] (PMID 17400256)
- Hesperidin affects the reaction [LEPR protein affects the abundance of Glucose] (PMID 16427799)
- Hesperidin affects the reaction [LEPR protein affects the expression of PPARG protein] (PMID 16427799)
- Hesperidin affects the reaction [LEPR protein affects the expression of SLC2A2 protein] (PMID 16427799)
- Hesperidin affects the reaction [LEPR protein affects the expression of SLC2A4 protein] (PMID 16427799)
- Hesperidin inhibits the reaction [Lipopolysaccharides results in increased expression of NOS2 protein] (PMID 12512693)
- Hesperidin inhibits the reaction [Lipopolysaccharides results in increased expression of PTGS2 mRNA] (PMID 16101151)
- Hesperidin inhibits the reaction [Lipopolysaccharides results in increased expression of TNF protein] (PMID 17400256)

Effects on cell and tissue processes:
- [Hesperidin co-treated with Doxorubicin] results in decreased alkaline phosphatase activity, in Serum (PMID 29481770)
- Hesperidin results in decreased alkaline phosphatase activity, in Serum (PMID 29481770)
- Hesperidin results in increased cell migration, in Colon, Epithelial Cells (PMID 15231453)
- ilomastat inhibits the reaction [Hesperidin results in increased cell migration], in Colon, Epithelial Cells (PMID 15231453)
- [Hesperidin co-treated with Doxorubicin] results in decreased cell population proliferation, in Cell Line, Tumor (PMID 29481770)
- Hesperidin results in decreased cell population proliferation, in Cell Line, Tumor (PMID 29481770)
- Hesperidin inhibits the reaction [Doxorubicin results in increased creatinine metabolic process], in Serum (PMID 29481770)
- [Hesperidin co-treated with Doxorubicin] results in decreased D-glutamyltransferase activity, in Serum (PMID 29481770)
- Hesperidin results in decreased D-glutamyltransferase activity, in Serum (PMID 29481770)
- Hesperidin inhibits the reaction [Doxorubicin results in decreased glutathione biosynthetic process], in Liver (PMID 29481770)
- Hesperidin results in increased glutathione biosynthetic process, in Liver (PMID 29481770)
- [Hesperidin co-treated with Doxorubicin] results in increased glutathione peroxidase activity, in Liver (PMID 29481770)
- Hesperidin results in increased glutathione peroxidase activity, in Liver (PMID 29481770)
- Hesperidin inhibits the reaction [Doxorubicin results in increased lactate dehydrogenase activity], in Serum (PMID 29481770)
- Hesperidin results in increased lactate dehydrogenase activity, in Serum (PMID 29481770)
- [Hesperidin co-treated with Doxorubicin] results in decreased L-aspartate:2-oxoglutarate aminotransferase activity, in Serum (PMID 29481770)
- Hesperidin results in decreased L-aspartate:2-oxoglutarate aminotransferase activity, in Serum (PMID 29481770)
- Hesperidin inhibits the reaction [Doxorubicin results in increased lipid biosynthetic process], in Serum (PMID 29481770)
- Hesperidin results in decreased lipid biosynthetic process, in Serum (PMID 29481770)
- Hesperidin inhibits the reaction [Doxorubicin results in increased lipid catabolic process], in Liver (PMID 29481770)
- Hesperidin results in decreased lipid catabolic process, in Liver (PMID 29481770)
- Hesperidin affects the reaction [LEPR protein affects triglyceride biosynthetic process], in Plasma (PMID 16427799)
- Hesperidin affects the reaction [LEPR protein affects triglyceride biosynthetic process], in Liver (PMID 16427799)
- Hesperidin inhibits the reaction [Doxorubicin results in increased urea cycle], in Serum (PMID 29481770)
